Pathway figure: Biotic stress pathway analyses of DEGs in A
Paper: Transcriptome Analysis of Arabidopsis thaliana in Response to Plasmodiophora brassicae during Early Infection. Ying Zhao, et al. Front Microbiol. 2017;8:673. PMC5401899, F4

Caption: Biotic stress pathway analyses of DEGs in A. thaliana during early infection by P. brassicae. Analysis of the biotic stress pathway of DEGs was performed using MAPMAN software. Red boxes mean up-regulated genes and green mean down-regulated genes. (A) 24 h after inoculation; (B) 48 h after inoculation. The pathway frames are from the MAPMAN software database.
